CXCL13 (chemokine (C-X-C motif) ligand 13)
Signalling relations curated in SPIKE. Organism: Homo sapiens.

- Interacts with: EEF1G (IP) [PMID 16169070]; CXCR3 (IP) [PMID 16189514]